Signaling events mediated by TCPTP

Organism: Homo sapiens
Source: NCI-Nature Pathway Interaction Database tcptp_pathway

Outcomes:
- G1/S transition of mitotic cell cycle: inhibitors (-): Src {inactive}
- MAPKKK cascade: inhibitors (-): Src {inactive}
- receptor recycling: activators (+): RAB4A/GTP {active}
- regulation of gluconeogenesis: activators (+): TCPTP p45 (PTPN2)
- macrophage differentiation: inhibitors (-): CSF1/CSF1R
- positive regulation of S phase of mitotic cell cycle: inhibitors (-): STAT3 (dimer) {inactive}
- positive regulation of S phase of mitotic cell cycle: activators (+): response to stress
- positive regulation of S phase of mitotic cell cycle: inhibitors (-): Src {inactive}
- positive regulation of S phase of mitotic cell cycle: activators (+): ATR {active}

Steps (the source gives no order; links and order are inferred where one step's product is used by another):

Step 1. Gene expression
Product: TCPTP p45 (PTPN2)
Location: cytoplasm
Activators (+): the process G1 phase of mitotic cell cycle
Next: step 28, step 12, step 17, step 2

Step 2. Transport
TCPTP p45 (PTPN2) [cytoplasm] → TCPTP p45 (PTPN2) [nucleus]
Enzyme or catalyst: importin alpha (KPNA2) | importin beta (KPNB1)
Evidence (PubMed): 9261175, 7593185
Next: step 21, step 7, step 22, step 8, step 9, step 10, step 23, step 24, step 25, step 26, step 3, step 14, step 18, step 4, regulation of gluconeogenesis

Step 3. Transport
TCPTP p45 (PTPN2) [nucleus] → TCPTP p45 (PTPN2) [cytoplasm]
Activators (+): the process response to stress
Evidence (PubMed): 11479308
Next: step 28, step 12, step 17, step 2

Step 4.
TCPTP p45 (PTPN2) → TCPTP p45 (PTPN2) {phosphorylated residue}
Location: nucleus
Enzyme or catalyst: PKR (EIF2AK2)
Evidence (PubMed): 16431927
Next: step 32, step 5, step 6

Step 5.
STAT3 (dimer) {active, form 4} [nucleus] → STAT3 (dimer) {inactive}
Enzyme or catalyst: TCPTP p45 (PTPN2) {phosphorylated residue} [nucleus]
Where:
  STAT3 (dimer) {active, form 4} = complex of 2 STAT3 {O4'-phospho-L-tyrosine at 705}
  STAT3 (dimer) {inactive} = complex of 2 STAT3
Evidence (PubMed): 16431927, 12359225
Next: positive regulation of S phase of mitotic cell cycle

Step 6. Complex assembly
PIAS1 + STAT1 (dimer) {active, form 4} [nucleus] + STAT1 (dimer) {active, form 1} [nucleus] + TCPTP p45 (PTPN2) {phosphorylated residue} [nucleus] → STAT1 (dimer)/TCPTP p45 + STAT1 (dimer)/PIAS1 {active} [nucleus]
Where:
  STAT1 (dimer) {active, form 4} = complex of 2 STAT1 {methylated L-arginine at 31, O4'-phospho-L-tyrosine at 701}
  STAT1 (dimer) {active, form 1} = complex of 2 STAT1 {O4'-phospho-L-tyrosine at 701}
  STAT1 (dimer)/TCPTP p45 = complex of TCPTP p45 (PTPN2) {phosphorylated residue}, 2 STAT1 {methylated L-arginine at 31}
  STAT1 (dimer)/PIAS1 {active} = complex of PIAS1, 2 STAT1 {O4'-phospho-L-tyrosine at 701}
Evidence (PubMed): 16431927, 12171910

Step 7. Transport
TCPTP p45 (PTPN2) [nucleus] → TCPTP p45 (PTPN2) [integral to membrane]
Enzyme or catalyst: Insulin Receptor/Insulin {active, form 1} [integral to membrane]
Where:
  Insulin Receptor/Insulin {active, form 1} = complex of insulin, 2 Insulin Receptor Beta (INSR) {active, O4'-phospho-L-tyrosine at 992, O4'-phospho-L-tyrosine at 999, O4'-phospho-L-tyrosine at 1011, O4'-phospho-L-tyrosine at 1185, O4'-phospho-L-tyrosine at 1189, O4'-phospho-L-tyrosine at 1190, O4'-phospho-L-tyrosine at 1355, O4'-phospho-L-tyrosine at 1361}, 2 Insulin Receptor Alpha (INSR)
Evidence (PubMed): 12612081
Next: step 19, step 20

Step 8.
CSF1/CSF1R {active, form 2} → CSF1/CSF1R
Enzyme or catalyst: TCPTP p45 (PTPN2) [nucleus]
Where:
  CSF1/CSF1R {active, form 2} = complex of CSF1, CSF1R {O4'-phospho-L-tyrosine at 546, O4'-phospho-L-tyrosine at 561, O4'-phospho-L-tyrosine at 699, O4'-phospho-L-tyrosine at 708, O4'-phospho-L-tyrosine at 723, O4'-phospho-L-tyrosine at 809, O4'-phospho-L-tyrosine at 923}
  CSF1/CSF1R = complex of CSF1, CSF1R {inactive, O4'-phospho-L-tyrosine at 546, O4'-phospho-L-tyrosine at 561, O4'-phospho-L-tyrosine at 699, O4'-phospho-L-tyrosine at 708, O4'-phospho-L-tyrosine at 723, O4'-phospho-L-tyrosine at 923}
Evidence (PubMed): 16705167
Next: macrophage differentiation

Step 9.
TCPTP p45 (PTPN2) → TCPTP p45 (PTPN2) {inactive}
Location: nucleus
Enzyme or catalyst: H2O2
Evidence (PubMed): 15192089
Next: step 20

Step 10.
STAT6 (dimer) {active, form 2} [nucleus] → STAT6 (dimer) {inactive}
Enzyme or catalyst: TCPTP p45 (PTPN2) [nucleus]
Where:
  STAT6 (dimer) {active, form 2} = complex of 2 STAT6 {O4'-phospho-L-tyrosine at 641}
  STAT6 (dimer) {inactive} = complex of 2 STAT6
Evidence (PubMed): 17210636, 18716132
Next: step 11

Step 11.
Inhibitors (-): STAT6 (dimer) {inactive}
Evidence (PubMed): 17210636

Step 12.
EGFR/EGFR/EGF/EGF/GRB2/GAB1 {active, form 2} → EGFR/EGFR/EGF/EGF/GRB2/GAB1 {inactive}
Location: integral to membrane
Enzyme or catalyst: TCPTP p45 (PTPN2) [cytoplasm]
Where:
  EGFR/EGFR/EGF/EGF/GRB2/GAB1 {active, form 2} = complex of 2 EGF, GAB1 {O4'-phospho-L-tyrosine at 446, O4'-phospho-L-tyrosine at 472, O4'-phospho-L-tyrosine at 527, O4'-phospho-L-tyrosine at 589, O4'-phospho-L-tyrosine at 659}, Grb2, 2 EGFR {O4'-phospho-L-tyrosine at 1016, O4'-phospho-L-tyrosine at 1069, O4'-phospho-L-tyrosine at 1092, O4'-phospho-L-tyrosine at 1110, O4'-phospho-L-tyrosine at 1172, O4'-phospho-L-tyrosine at 1197}
  EGFR/EGFR/EGF/EGF/GRB2/GAB1 {inactive} = complex of GAB1 {O4'-phospho-L-tyrosine at 446, O4'-phospho-L-tyrosine at 472, O4'-phospho-L-tyrosine at 527, O4'-phospho-L-tyrosine at 589, O4'-phospho-L-tyrosine at 659}, 2 EGFR, 2 EGF, Grb2
Evidence (PubMed): 9488479, 10488121, 11479308
Next: step 13

Step 13.
PI3K Class IA family {inactive} → PI3K Class IA family {active} [plasma membrane]
Enzyme or catalyst: EGFR/EGFR/EGF/EGF/GRB2/GAB1 {active, form 2} [integral to membrane]
Inhibitors (-): EGFR/EGFR/EGF/EGF/GRB2/GAB1 {inactive} [integral to membrane]
Where:
  PI3K Class IA family {inactive} = any of PI3K p110-beta/p85-beta, PI3K p110-alpha/p85-beta, PI3K {form 2}, PI3K-beta, PI3K p110-beta/p55-gamma, PI3K p110-delta/p85-beta, PI3K p110-delta/p55-gamma, PI3K p110-alpha/p55-gamma, PI3K-delta
  PI3K {form 2} = complex of P110-alpha (PIK3CA), PIK3R1
  PI3K-beta = complex of PIK3R1, p110-beta (PIK3CB)
  PI3K Class IA family {active} = any of PI3K p110-beta/p85-beta, PI3K p110-alpha/p85-beta, PI3K {form 2}, PI3K-beta, PI3K p110-beta/p55-gamma, PI3K p110-delta/p85-beta, PI3K p110-delta/p55-gamma, PI3K p110-alpha/p55-gamma, PI3K-delta
Evidence (PubMed): 10488121

Step 14. Complex assembly
TCPTP p45 (PTPN2) [nucleus] + alpha1/beta1 Integrin [integral to membrane] → alpha1/beta1 Integrin/TCPTP p45 [integral to membrane]
Activators (+): the process collagen binding | the process receptor clustering
Where:
  alpha1/beta1 Integrin = complex of beta1 integrin (ITGB1), alpha1 Integrin (ITGA1)
  alpha1/beta1 Integrin/TCPTP p45 = complex of beta1 integrin (ITGB1), TCPTP p45 (PTPN2) {active}, alpha1 Integrin (ITGA1)
Evidence (PubMed): 15592458
Next: step 15, step 16

Step 15.
EGFR/EGFR/EGF/EGF {active, form 4} → EGFR/EGFR/EGF/EGF {inactive}
Location: integral to membrane
Enzyme or catalyst: alpha1/beta1 Integrin/TCPTP p45
Where:
  EGFR/EGFR/EGF/EGF {active, form 4} = complex of 2 EGF, 2 EGFR {O4'-phospho-L-tyrosine at 1016, O4'-phospho-L-tyrosine at 1069, O4'-phospho-L-tyrosine at 1092, O4'-phospho-L-tyrosine at 1110, O4'-phospho-L-tyrosine at 1172, O4'-phospho-L-tyrosine at 1197}
  EGFR/EGFR/EGF/EGF {inactive} = complex of 2 EGFR, 2 EGF
Evidence (PubMed): 15592458, 18840653

Step 16.
VEGFR2/VEGFA (dimer) {active} → VEGFR2 homodimer/VEGFA homodimer
Location: integral to membrane
Enzyme or catalyst: alpha1/beta1 Integrin/TCPTP p45
Where:
  VEGFR2/VEGFA (dimer) {active} = complex of 2 VEGFA, 2 VEGFR2 (KDR) {O4'-phospho-L-tyrosine at 951, O4'-phospho-L-tyrosine at 1054, O4'-phospho-L-tyrosine at 1059, O4'-phospho-L-tyrosine at 1175, O4'-phospho-L-tyrosine at 1214, O4'-phospho-L-tyrosine at 1305, O4'-phospho-L-tyrosine at 1309, O4'-phospho-L-tyrosine at 1319}
  VEGFR2 homodimer/VEGFA homodimer = complex of 2 VEGFR2 (KDR) {inactive, O4'-phospho-L-tyrosine at 951, O4'-phospho-L-tyrosine at 1175, O4'-phospho-L-tyrosine at 1305, O4'-phospho-L-tyrosine at 1309, O4'-phospho-L-tyrosine at 1319}, 2 VEGFA
Evidence (PubMed): 18840653

Step 17.
Src {active, O4'-phospho-L-tyrosine at 419} → Src {inactive}
Enzyme or catalyst: TCPTP p45 (PTPN2) [cytoplasm]
Evidence (PubMed): 18948751, 15696169
Next: MAPKKK cascade, positive regulation of S phase of mitotic cell cycle, G1/S transition of mitotic cell cycle

Step 18. Transport
TCPTP p45 (PTPN2) [nucleus] → TCPTP p45 (PTPN2) [integral to membrane]
Enzyme or catalyst: HGF(dimer)/MET(dimer) {active, form 1} [integral to membrane]
Where:
  HGF(dimer)/MET(dimer) {active, form 1} = complex of 2 MET receptor Beta {O4'-phospho-L-tyrosine at 1003, O4'-phospho-L-tyrosine at 1234, O4'-phospho-L-tyrosine at 1235, O4'-phospho-L-tyrosine at 1349, O4'-phospho-L-tyrosine at 1356}, 2 HGF alpha, 2 MET receptor Alpha, 2 HGF beta
Evidence (PubMed): 18819921
Next: step 19, step 20

Step 19.
HGF(dimer)/MET(dimer) {active, form 1} → HGF(dimer)/MET(dimer) {inactive, form 1}
Location: integral to membrane
Enzyme or catalyst: TCPTP p45 (PTPN2)
Where:
  HGF(dimer)/MET(dimer) {inactive, form 1} = complex of 2 HGF alpha, 2 MET receptor Beta, 2 MET receptor Alpha, 2 HGF beta
Evidence (PubMed): 18819921

Step 20.
Insulin Receptor/Insulin {active, form 1} → Insulin Receptor/Insulin {inactive}
Location: integral to membrane
Enzyme or catalyst: PTP1B (PTPN1) | TCPTP p45 (PTPN2)
Inhibitors (-): TCPTP p45 (PTPN2) {inactive} [nucleus]
Where:
  Insulin Receptor/Insulin {inactive} = complex of insulin, 2 Insulin Receptor Beta (INSR) {O4'-phospho-L-tyrosine at 992, O4'-phospho-L-tyrosine at 1011, O4'-phospho-L-tyrosine at 1185, O4'-phospho-L-tyrosine at 1355, O4'-phospho-L-tyrosine at 1361}, 2 Insulin Receptor Alpha (INSR)
Evidence (PubMed): 15192089, 15632081, 12612081

Step 21. Complex assembly
SHC/GRB2/SOS1 {active, form 4} → GRB2/SOS1 {form 1} + p52 SHC (SHC1) {inactive, O4'-phospho-L-tyrosine at 240, O4'-phospho-L-tyrosine at 317}
Enzyme or catalyst: TCPTP p45 (PTPN2) [nucleus]
Where:
  SHC/GRB2/SOS1 {active, form 4} = complex of p52 SHC (SHC1) {O4'-phospho-L-tyrosine at 239, O4'-phospho-L-tyrosine at 240, O4'-phospho-L-tyrosine at 317}, SOS1, Grb2
  GRB2/SOS1 {form 1} = complex of Grb2, SOS1
Evidence (PubMed): 9488479

Step 22.
PDGF-BB/PDGFRB (dimer) {active, form 1} → PDGF-BB/PDGFRB (dimer)
Enzyme or catalyst: TCPTP p45 (PTPN2) [nucleus]
Where:
  PDGF-BB/PDGFRB (dimer) {active, form 1} = complex of 2 PDGFB, 2 PDGFRB {O4'-phospho-L-tyrosine at 579, O4'-phospho-L-tyrosine at 581, O4'-phospho-L-tyrosine at 716, O4'-phospho-L-tyrosine at 740, O4'-phospho-L-tyrosine at 751, O4'-phospho-L-tyrosine at 763, O4'-phospho-L-tyrosine at 771, O4'-phospho-L-tyrosine at 775, O4'-phospho-L-tyrosine at 857, O4'-phospho-L-tyrosine at 1009, O4'-phospho-L-tyrosine at 1021}
  PDGF-BB/PDGFRB (dimer) = complex of 2 PDGFRB {inactive, O4'-phospho-L-tyrosine at 579, O4'-phospho-L-tyrosine at 581, O4'-phospho-L-tyrosine at 716, O4'-phospho-L-tyrosine at 740, O4'-phospho-L-tyrosine at 751, O4'-phospho-L-tyrosine at 763, O4'-phospho-L-tyrosine at 771, O4'-phospho-L-tyrosine at 775, O4'-phospho-L-tyrosine at 857, O4'-phospho-L-tyrosine at 1009}, PDGFB, PDGFB
Evidence (PubMed): 14966296

Step 23.
STAT5B (dimer) {active, form 1} [nucleus] → STAT5B (dimer) {inactive} [cytoplasm]
Enzyme or catalyst: TCPTP p45 (PTPN2) [nucleus]
Where:
  STAT5B (dimer) {active, form 1} = complex of 2 STAT5B {O4'-phospho-L-tyrosine at 699}
  STAT5B (dimer) {inactive} = complex of 2 STAT5B
Evidence (PubMed): 11773439

Step 24.
JAK3 {active, O4'-phospho-L-tyrosine at 980, O4'-phospho-L-tyrosine at 981} → JAK3 {inactive}
Enzyme or catalyst: TCPTP p45 (PTPN2) [nucleus]
Evidence (PubMed): 11909529

Step 25.
STAT5A (dimer) {active, form 1} [nucleus] → STAT5A (dimer)-active {inactive} [cytoplasm]
Enzyme or catalyst: TCPTP p45 (PTPN2) [nucleus]
Where:
  STAT5A (dimer) {active, form 1} = complex of 2 STAT5A {O4'-phospho-L-tyrosine at 694}
  STAT5A (dimer)-active {inactive} = complex of 2 STAT5A
Evidence (PubMed): 11773439, 11909529

Step 26.
JAK1 {active, O4'-phospho-L-tyrosine at 1022, O4'-phospho-L-tyrosine at 1023} → JAK1 {inactive}
Enzyme or catalyst: TCPTP p45 (PTPN2) [nucleus]
Evidence (PubMed): 11909529

Step 27.
EGFR/EGFR → EGFR/EGFR {active}
Location: integral to membrane
Activators (+): the process fibronectin binding
Where:
  EGFR/EGFR = complex of 2 EGFR
  EGFR/EGFR {active} = complex of 2 EGFR
Evidence (PubMed): 10488121
Next: step 28, step 29

Step 28.
EGFR/EGFR {active} → EGFR/EGFR {inactive}
Location: integral to membrane
Enzyme or catalyst: TCPTP p45 (PTPN2) [cytoplasm]
Where:
  EGFR/EGFR {inactive} = complex of 2 EGFR
Evidence (PubMed): 10488121
Next: step 29

Step 29.
PI3K Class IA family {inactive} → PI3K Class IA family {active} [plasma membrane]
Enzyme or catalyst: EGFR/EGFR {active} [integral to membrane]
Inhibitors (-): EGFR/EGFR {inactive} [integral to membrane]
Evidence (PubMed): 10488121

Step 30.
eIF2A → eIF2A {O-phospho-L-serine}
Enzyme or catalyst: PKR (EIF2AK2)
Evidence (PubMed): 16431927
Next: step 32

Step 31.
STAT1 (dimer) {active, form 1} → STAT1 (dimer) {active, form 3}
Location: nucleus
Enzyme or catalyst: CBP (CREBBP)
Where:
  STAT1 (dimer) {active, form 3} = complex of 2 STAT1 {N-acetylated L-lysine at 410, N-acetylated L-lysine at 413, O4'-phospho-L-tyrosine at 701}
Evidence (PubMed): 19171783
Next: step 32

Step 32.
STAT1 (dimer) {active, form 3} [nucleus] → STAT1 (dimer) {inactive, form 2} [cytoplasm]
Enzyme or catalyst: TCPTP p45 (PTPN2) {phosphorylated residue} [nucleus] | eIF2A {O-phospho-L-serine}
Where:
  STAT1 (dimer) {inactive, form 2} = complex of 2 STAT1 {N-acetylated L-lysine at 410, N-acetylated L-lysine at 413}
Evidence (PubMed): 19171783, 12138178, 16431927

Step 33. Gene expression
Product: TCPTP p48 (PTPN2)
Location: Golgi apparatus
Activators (+): the process G1 phase of mitotic cell cycle
Next: step 34

Step 34. Transport
TCPTP p48 (PTPN2) [Golgi apparatus] → TCPTP p48 (PTPN2) [endoplasmic reticulum]
Enzyme or catalyst: LMAN1
Evidence (PubMed): 16595549

Step 35. Transport with reaction
STAT3 [cytoplasm] → STAT3 {active, O4'-phospho-L-tyrosine at 705} [nucleus]
Enzyme or catalyst: JAK1 {active, O4'-phospho-L-tyrosine at 1022, O4'-phospho-L-tyrosine at 1023}
Evidence (PubMed): 18691551

Genes (40): ATR, CREBBP, CSF1, CSF1R, EGF, EGFR, EIF2AK2, GAB1, GRB2, HGF, INS, INSR, ITGA1, ITGB1, JAK1, JAK3, KDR, KPNA2, KPNB1, LMAN1, MET, PDGFB, PDGFRB, PIAS1, PIK3CA, PIK3CB, PIK3R1, PTPN1, PTPN2, Q8NFM1, RAB4A, SHC1, SOS1, SRC, STAT1, STAT3, STAT5A, STAT5B, STAT6, VEGFA